Oxidative Phosphorylation in Cricetulus griseus
Subsystem of iCHOv1_DG44, a genome-scale metabolic model of Cricetulus griseus. It holds 6 reactions and 115 genes.
The model file names no subsystems; reactions are grouped by the subsystem or pathway that their identifiers have in BiGG, VMH, KEGG or MetaCyc, so a group may be only a fragment of its pathway.

1. NADH dehydrogenase, mitochondrial (NADH2_u10m_cho)
   5 H+ [mitochondria] + NADH [mitochondria] + Ubiquinone-10 [mitochondria] => 4 H+ [intermembrane space of mitochondria] + NAD+ [mitochondria] + Ubiquinol-10 [mitochondria]
   Genes: Ndufa1 and Ndufa2 and (LOC100775032 or Ndufa3) and Coxfa4 and Ndufa5 and Ndufa6 and Ndufa7 and (Ndufa8 or LOC100770644) and Ndufa9 and Ndufa10 and Ndufa11 and Ndufa12 and Ndufa13 and LOC100754039 and Ndufb2 and Ndufb3 and Ndufb4 and Ndufb5 and Ndufb6 and Ndufb7 and Ndufb8 and LOC100759795 and Ndufb10 and Ndufb11 and Ndufv1 and Ndufv2 and Ndufv3 and Ndufs1 and Ndufs2 and Ndufs3 and Ndufs4 and Ndufs5 and Ndufs6 and Ndufs7 and Ndufs8 and Ndufc1 and Ndufc2 and Ndufab1 and ND1 and ND2 and ND3 and ND4 and ND4L and ND5 and ND6

2. Inorganic diphosphatase (PPAm), EC 3.6.1.1
   H2O + Diphosphate => H+ + 2 Phosphate  (mitochondria)
   Genes: LOC100756805

3. ATP synthase (four protons for one ATP) (ATPS4m_cho), EC 3.6.3.14
   ADP [mitochondria] + 4 H+ [intermembrane space of mitochondria] + Phosphate [mitochondria] => ATP [mitochondria] + H2O [mitochondria] + 3 H+ [mitochondria]
   Genes: Atp5f1a and Atp5f1b and (Atp5f1c or Atp5f1d or Atp5f1e) and ATP6 and Atp5pb and (Atp5mc2 or LOC100771114 or Atp5mc1 or Atp5mc3) and Atp5pd and Atp5me and Atp5mf and (Atp5mg or LOC100769978) and Atp5pf and ATP8

4. Thioredoxin reductase (NADPH) (TRDR), EC 1.8.1.9, 1.6.4.5
   H+ + NADPH + Oxidized thioredoxin => NADP+ + Reduced thioredoxin  (cytosol)
   Genes: Txnrd1

5. Cytochrome c oxidase, mitochondrial Complex IV (CYOOm3_cho)
   4 Ferrocytochrome C [mitochondria] + 7.92 H+ [mitochondria] + O2 [mitochondria] => 4 Ferricytochrome c [mitochondria] + 1.96 H2O [mitochondria] + 4 H+ [intermembrane space of mitochondria] + 0.02 Superoxide anion [mitochondria]
   Genes: COX1 and COX2 and COX3 and LOC100770670 and LOC100757022 and LOC100765757 and LOC100768321 and LOC100764001 and LOC100757101 and (LOC100766809 or LOC100768457) and 103163474 and LOC103161269 and (LOC100756540 or LOC100767351) and (LOC100764866 or LOC100772782) and LOC103158861 and (LOC100756118 or Cox7a2l) and LOC100755207 and LOC100767292 and LOC100764018 and LOC100762701 and LOC100761465 and LOC100759549 and LOC100766959 and LOC100761903 and LOC100756398 and LOC100763079 and LOC100772471 and Cox15 and LOC100758725 and LOC100758878 and LOC100768660 and LOC100769017 and LOC100767657

6. Ubiquinol-10 cytochrome c reductase, Complex III (CYOR_u10m_cho)
   2 Ferricytochrome c [mitochondria] + 2 H+ [mitochondria] + Ubiquinol-10 [mitochondria] => 2 Ferrocytochrome C [mitochondria] + 4 H+ [intermembrane space of mitochondria] + Ubiquinone-10 [mitochondria]
   Genes: LOC100750822 and LOC100759002 and LOC100762374 and LOC100763175 and LOC100766032 and LOC100766805 and LOC100768142 and (LOC100771461 or LOC100765588) and LOC100774773 and CYTB

Genes: COX1, COX2, COX3, LOC100770670, LOC100757022, LOC100765757, LOC100768321, LOC100764001, LOC100757101, LOC100766809, LOC100768457, 103163474, LOC103161269, LOC100756540, LOC100767351, LOC100764866, LOC100772782, LOC103158861, LOC100756118, Cox7a2l, LOC100755207, LOC100767292, LOC100764018, LOC100762701, LOC100761465, LOC100759549, LOC100766959, LOC100761903, LOC100756398, LOC100763079, LOC100772471, Cox15, LOC100758725, LOC100758878, LOC100768660, LOC100769017, LOC100767657, LOC100750822, LOC100759002, LOC100762374, LOC100763175, LOC100766032, LOC100766805, LOC100768142, LOC100771461, LOC100765588, LOC100774773, CYTB, Ndufa1, Ndufa2, LOC100775032, Ndufa3, Coxfa4, Ndufa5, Ndufa6, Ndufa7, Ndufa8, LOC100770644, Ndufa9, Ndufa10, Ndufa11, Ndufa12, Ndufa13, LOC100754039, Ndufb2, Ndufb3, Ndufb4, Ndufb5, Ndufb6, Ndufb7, Ndufb8, LOC100759795, Ndufb10, Ndufb11, Ndufv1, Ndufv2, Ndufv3, Ndufs1, Ndufs2, Ndufs3, Ndufs4, Ndufs5, Ndufs6, Ndufs7, Ndufs8, Ndufc1, Ndufc2, Ndufab1, ND1, ND2, ND3, ND4, ND4L, ND5, ND6, LOC100756805, Atp5f1a, Atp5f1b, Atp5f1c, Atp5f1d, Atp5f1e, ATP6, Atp5pb, Atp5mc2, LOC100771114, Atp5mc1, Atp5mc3, Atp5pd, Atp5me, Atp5mf, Atp5mg, LOC100769978, Atp5pf, ATP8, Txnrd1